Cyp2r1, cytochrome P450, family 2, subfamily r, polypeptide 1 (Macaca mulatta)

Lipid-related gene in the LIPID MAPS Proteome Database (LMP013444). Gene ID 361631. UniProt F7FAJ1.

Alternate names: vitamin D 25-hydroxylase;
Map Location: 1q34
KEGG pathways: Cholecalciferol biosynthesis; Metabolic pathways; Steroid biosynthesis
Reactome pathways: Biological oxidations; Cytochrome P450 - arranged by substrate type; Metabolism; Metabolism of lipids and lipoproteins; Metabolism of steroid hormones and vitamin D; Phase 1 - Functionalization of compounds; Vitamin D (calciferol) metabolism; Vitamins
GO function: heme binding (IEA); iron ion binding (IEA); monooxygenase activity (IEA); oxidoreductase activity, acting on paired donors, with incorporation or reduction of molecular oxygen (IEA)
GO process: response to cesium ion (IEP); response to ionizing radiation (IEP); response to metal ion (IEP)
GO component: intracellular membrane-bounded organelle (IDA)
Domains: Cytochrome P450; Cytochrome P450, E-class, group I; Cytochrome P450, conserved site